MNXR113748: reaction in the MetaNetX namespace

Reaction: terpendole B (MNXM1100316) = terpendole G (MNXM1100342)
Not balanced or not checked.

The same reaction in each source database:
- KEGG R10406: Terpendole G <=> Terpendole B
- ModelSEED rxn40213: Terpendole G = Terpendole B
